Pathway figure: Models of FEN1 and Dna2 Okazaki fragment substrate recognition and processing
Paper: Biochemical analyses indicate that binding and cleavage specificities define the ordered processing of human Okazaki fragments by Dna2 and FEN1. Jason W. Gloor, et al. Nucleic Acids Res. 2012 Aug;40(14):6774-6786. PMC3413157, F6

Caption: Models of FEN1 and Dna2 Okazaki fragment substrate recognition and processing. (A) hDna2 and hFEN1 substrate recognition model. Pol δ synthesizes until encountering the downstream Okazaki fragment RNA/DNA primer. Pol δ then physically separates the two strands of the duplex DNA to form a 5′ flap. The active site of the polymerase protects a 5–6 nt single-stranded region on the template creating a structure with a 5′-displaced flap and a single-stranded gap between the upstream and downstream primers, termed a gap-flap. Left arrow: short flap pathway. During short flap processing, the polymerase idles back or dissociates from the synthesis fragment allowing the 5′ flap to re-anneal with the template generating a short double-flap structure. hFEN1 binds the double-flap substrate using three contact locations, indicated by ‘F’, (i) upstream dsDNA, (ii) downstream dsDNA and (iii) the 3′ 1 nt flap. Right arrow: long flap pathway. During long flap processing, flaps escape hFEN1 cleavage. hDna2 binds the long gap-flap using two contact locations, indicated by ‘D’, the downstream dsDNA and the long 5′ flap. Dna2 threads the long flap and begins cleaving. The polymerase idles back or dissociates from the synthesis fragment allowing Dna2 to continue to cleave the long flap. hDna2 binding affinity for the 5′ flap is reduced and it reorients to bind the upstream DNA. This hDna2 reorientation promotes the re-annealing of the 5′ flap with the template, filling the single-stranded gap. The combination of hDna2 upstream DNA binding and the formation of the double flap promote hFEN1 flap base localization. hDna2 releases from the upstream DNA and the 5′ flap allowing hFEN1 binding contacts with the upstream dsDNA and the 1 nt 3′ flap. The 5′ flap transitions to hFEN1 and hFEN1 binds the downstream DNA. hFEN1 is now poised to thread and cleave the substrate and generate a nicked product. (B) Long Flap Pathway Model. As in (A), pol δdisplaces the 5′ flap into a 5–6 nt gap-flap structure. Flaps escaping hFEN1 cleavage become long and are bound by hRPA. hDna2 binds the flap displacing hRPA. hDna2 cleaves the long flap as pol δidles back or dissociates from the synthesis fragment. hDna2 reorients promoting 5′ flap re-annealing with the template, as shown in (A). The double-flap structure formation and hDna2–hFEN1 protein interactions allow hFEN1 to bind the flap base. The reduced hDna2-binding affinity for the shortened 5′ flap permits hFEN1 acquisition of the flap for threading. hDna2 stimulates the cleavage activity of hFEN1 to create a nicked product.
